(S)-3-Hydroxydodecanoyl-CoA (cpd03116) in ModelSEED biochemistry

formula C33H54N7O18P3S, charge -4, mass 962.0; SMILES CCCCCCCCC[C@H](O)CC(=O)SCCNC(=O)CCNC(=O)[C@H](O)C(C)(C)COP(=O)([O-])OP(=O)([O-])OC[C@H]1O[C@@H](n2cnc3c(N)ncnc32)[C@H](O)[C@@H]1OP(=O)([O-])[O-]; InChIKey IJFLXRCJWPKGKJ-LXIXEQKWSA-J

Synonyms: (3S)-3-hydroxydodecanoyl-CoA; (S)-3-Hydroxydodecanoyl-CoA (4-); (S)-3-hydroxydodecanoyl-CoA(4-); 3'-phosphonatoadenosine 5'-{3-[(3R)-3-hydroxy-4-({3-[(2-{[(3S)-3-hydroxydodecanoyl]sulfanyl}ethyl)amino]-3-oxopropyl}amino)-2,2-dimethyl-4-oxobutyl] diphosphate}

KEGG C05262; MetaCyc CPD0-2107; ChEBI 62558; BiGG 3hddcoa

Formed in:
- (S)-3-Hydroxydodecanoyl-CoA [inside] <=> (S)-3-Hydroxydodecanoyl-CoA [outside] (rxn31576)
Consumed in:
- (S)-3-Hydroxydodecanoyl-CoA <=> H2O + (2E)-Dodecenoyl-CoA (rxn02911, EC 4.2.1.17, 4.2.1.74)
- NAD + (S)-3-Hydroxydodecanoyl-CoA <=> NADH + H+ + 3-Oxododecanoyl-CoA (rxn03242, EC 1.1.1.211, 1.1.1.35)